leloup1 (SBML model, repository ICB-DCM/solverstudy)

Organism: Drosophila melanogaster

Compartments: cytoplasm (size 1) GO:0005737; nucleus (size 1) GO:0005634

Species
- Cytosolic PER-TIM Complex [cytoplasm]: symbol CC; initial 0; UniProt P49021 tim; UniProt P07663 per
- Nuclear PER-TIM Complex [nucleus]: symbol Cn; initial 0; UniProt P49021 tim; UniProt P07663 per
- PER mRNA [cytoplasm]: symbol Mp; initial 0; CHEBI:33699; KEGG C00046
- TIM mRNA [cytoplasm]: symbol Mt; initial 0; CHEBI:33699; KEGG C00046
- PER Protein (unphosphorylated) [cytoplasm]: symbol P0; initial 0; UniProt P07663 per
- PER Protein (mono-phosphorylated) [cytoplasm]: symbol P1; initial 0; UniProt P07663 per
- PER Protein (bi-phosphorylated) [cytoplasm]: symbol P2; initial 0; UniProt P07663 per
- TIM Protein (unphosphorylated) [cytoplasm]: symbol T0; initial 0; UniProt P49021 tim
- TIM Protein (mono-phosphorylated) [cytoplasm]: symbol T1; initial 0; UniProt P49021 tim
- TIM Protein (bi-phosphorylated) [cytoplasm]: symbol T2; initial 0; UniProt P49021 tim

Reactions
1. PER mRNA degradation: PER mRNA [cytoplasm] => (nothing)
   rate = Cell * k_d * Mp + Cell * V_mP * Mp / (K_mP + Mp)
   with k_d = 0.01, V_mP = 0.7, K_mP = 0.2
   GO:0006402
2. PER mRNA production: (nothing) => PER mRNA [cytoplasm]
   modifier: Nuclear PER-TIM Complex [nucleus] (lowers the rate)
   rate = Cell * v_sP * K_IP^n / (K_IP^n + Cn^n)
   with v_sP = 1, K_IP = 1, n = 4
   GO:0009299, GO:0006355
3. TIM mRNA degradation: TIM mRNA [cytoplasm] => (nothing)
   rate = Cell * k_d * Mt + Cell * V_mT * Mt / (K_mT + Mt)
   with k_d = 0.01, K_mT = 0.2
   GO:0006402
4. TIM mRNA production: (nothing) => TIM mRNA [cytoplasm]
   modifier: Nuclear PER-TIM Complex [nucleus] (lowers the rate)
   rate = Cell * V_sT * K_IT^n / (K_IT^n + Cn^n)
   with V_sT = 1, K_IT = 1, n = 4
   GO:0009299, GO:0006355
5. PER degradation: PER Protein (unphosphorylated) [cytoplasm] => (nothing)
   rate = Cell * k_d * P0
   with k_d = 0.01
   GO:0030163
6. PER production: (nothing) => PER Protein (unphosphorylated) [cytoplasm]
   modifier: PER mRNA [cytoplasm] (raises the rate)
   rate = Cell * k_sP * Mp
   with k_sP = 0.9
   GO:0006412
7. First Phosphorylation of PER: PER Protein (unphosphorylated) [cytoplasm] => PER Protein (mono-phosphorylated) [cytoplasm]
   rate = Cell * V_1P * P0 / (K1_P + P0)
   with K1_P = 2, V_1P = 8
   EC 2.7.11.1, GO:0006468
   This phosphorylation is triggered by the protein product of the gene double-time (DBT, DCO_DROME). Not explicitely represented in the model.
8. PER-1 degradation: PER Protein (mono-phosphorylated) [cytoplasm] => (nothing)
   rate = Cell * k_d * P1
   with k_d = 0.01
   GO:0030163
9. Dephosphorylation of PER (1st P): PER Protein (mono-phosphorylated) [cytoplasm] => PER Protein (unphosphorylated) [cytoplasm]
   rate = Cell * V_2P * P1 / (K_2P + P1)
   with K_2P = 2, V_2P = 1
   EC 3.1.3.16, GO:0006470
10. Second Phosphorylation of PER: PER Protein (mono-phosphorylated) [cytoplasm] => PER Protein (bi-phosphorylated) [cytoplasm]
   rate = Cell * V_3P * P1 / (K_3P + P1)
   with K_3P = 2, V_3P = 8
   EC 2.7.11.1, GO:0006468
   This phosphorylation is triggered by the protein product of the gene double-time (DBT, DCO_DROME). Not explicitely represented in the model.
11. PER-2 degradation: PER Protein (bi-phosphorylated) [cytoplasm] => (nothing)
   rate = Cell * k_d * P2 + Cell * V_dP * P2 / (K_dP + P2)
   with k_d = 0.01, V_dP = 2, K_dP = 0.2
   GO:0030163
12. Dephosphorylation of PER (2nd P): PER Protein (bi-phosphorylated) [cytoplasm] => PER Protein (mono-phosphorylated) [cytoplasm]
   rate = Cell * V_4P * P2 / (K_4P + P2)
   with K_4P = 2, V_4P = 1
   EC 3.1.3.16, GO:0006470
13. PER-TIM complex degradation (cytosol): Cytosolic PER-TIM Complex [cytoplasm] => (nothing)
   rate = Cell * k_dC * CC
   with k_dC = 0.01
   GO:0030163
14. PER-TIM complex formation: PER Protein (bi-phosphorylated) [cytoplasm] + TIM Protein (bi-phosphorylated) [cytoplasm] <=> Cytosolic PER-TIM Complex [cytoplasm]
   rate = Cell * k3 * P2 * T2 - Cell * k4 * CC
   with k3 = 1.2, k4 = 0.6
   GO:0006461
15. PER-TIM complex nucleation: Cytosolic PER-TIM Complex [cytoplasm] <=> Nuclear PER-TIM Complex [nucleus]
   rate = Cell * k1 * CC - compartment_0000002 * k2 * Cn
   with k1 = 0.6, k2 = 0.2
   GO:0006606
16. PER-TIM complex degradation (nuclear): Nuclear PER-TIM Complex [nucleus] => (nothing)
   rate = compartment_0000002 * k_dN * Cn
   with k_dN = 0.01
   GO:0030163
17. TIM degradation: TIM Protein (unphosphorylated) [cytoplasm] => (nothing)
   rate = Cell * k_d * T0
   with k_d = 0.01
   GO:0030163
18. TIM production: (nothing) => TIM Protein (unphosphorylated) [cytoplasm]
   modifier: TIM mRNA [cytoplasm] (raises the rate)
   rate = Cell * k_sT * Mt
   with k_sT = 0.9
   GO:0006412
19. First Phosphorylation of TIM: TIM Protein (unphosphorylated) [cytoplasm] => TIM Protein (mono-phosphorylated) [cytoplasm]
   rate = Cell * V_1T * T0 / (K_1T + T0)
   with K_1T = 2, V_1T = 8
   EC 2.7.11.1, GO:0006468
20. TIM-1 degradation: TIM Protein (mono-phosphorylated) [cytoplasm] => (nothing)
   rate = Cell * k_d * T1
   with k_d = 0.01
   GO:0030163
21. Dephosphorylation of TIM (1st P): TIM Protein (mono-phosphorylated) [cytoplasm] => TIM Protein (unphosphorylated) [cytoplasm]
   rate = Cell * V_2T * T1 / (K_2T + T1)
   with K_2T = 2, V_2T = 1
   EC 3.1.3.16, GO:0006470
22. Second Phosphorylation of TIM: TIM Protein (mono-phosphorylated) [cytoplasm] => TIM Protein (bi-phosphorylated) [cytoplasm]
   rate = Cell * V_3T * T1 / (K_3T + T1)
   with K_3T = 2, V_3T = 8
   EC 2.7.11.1, GO:0006468
23. TIM-2 degradation: TIM Protein (bi-phosphorylated) [cytoplasm] => (nothing)
   rate = Cell * k_d * T2 + Cell * V_dT * T2 / (K_dT + T2)
   with k_d = 0.01, K_dT = 0.2
   GO:0030163
24. Dephosphorylation of TIM (2nd P): TIM Protein (bi-phosphorylated) [cytoplasm] => TIM Protein (mono-phosphorylated) [cytoplasm]
   rate = Cell * V_4T * T2 / (K_4T + T2)
   with K_4T = 2, V_4T = 1
   EC 3.1.3.16, GO:0006470

Rules and equations
- Tt = CC + Cn + T0 + T1 + T2
- Pt = CC + Cn + P0 + P1 + P2

Parameters
V_dT = 2; V_mT = 0.7